MNXR156574: O-antigen group O:67 export

Reaction: Lipopolysaccharide O:67: Lipid A - [galactose-(beta1->3)-galactofuranose-(alpha1->3)] 20 (MNXM1092194) [side 1] = Lipopolysaccharide O:67: Lipid A - [galactose-(beta1->3)-galactofuranose-(alpha1->3)] 20 (MNXM1092194) [side 2]
Mass and charge balanced. Transport between compartments.
Compounds:
- Lipopolysaccharide O:67: Lipid A - [galactose-(beta1->3)-galactofuranose-(alpha1->3)] 20 (MNXM1092194; biggM:LPS67)

The same reaction in each source database:
- BiGG EX_LPS67_e (O-antigen group O:67 export): Lipopolysaccharide O:67: Lipid A - [galactose-(beta1->3)-galactofuranose-(alpha1->3)] 20 [model boundary] = Lipopolysaccharide O:67: Lipid A - [galactose-(beta1->3)-galactofuranose-(alpha1->3)] 20 [extracellular]
- BiGG LPS67T (O-antigen group O:67 periplasmic translocase via ABC transporter): Lipopolysaccharide O:67: Lipid A - [galactose-(beta1->3)-galactofuranose-(alpha1->3)] 20 [extracellular] = Lipopolysaccharide O:67: Lipid A - [galactose-(beta1->3)-galactofuranose-(alpha1->3)] 20 [periplasm]
